# Arhgef26 (Rho guanine nucleotide exchange factor 26)

Organism: Mus musculus
Source: PhosphoSitePlus regulatory sites

Modified sites with a known effect (1):
- Y530 phosphorylation: TFDPYVKyCTNEVYQ | domain RhoGEF | function: molecular association, regulation | process: cell motility, inhibited | protein binding: RHOG (disrupted) | note: regulation of SGEF activity and function | PMID 27437949

Protein type: GEF; GEF, Rac/Rho
UniProt: D3YYY8
